dolichyl phosphate(2-) (Homo sapiens): relations recorded in Recon X
The pairs below are inferred automatically from reactions and complexes. Any citations are for those, not for the pair itself.

dolichyl phosphate(2-) is produced from (alpha-D-mannosyl)4-beta-D-mannosyldiacetylchitobiosyldiphosphodolichol [PMID 11425794, 12200473, 15840742]; (alpha-D-mannosyl)5-beta-D-mannosyldiacetylchitobiosyldiphosphodolichol [PMID 11420690]; (alpha-D-mannosyl)6-beta-D-mannosyl-diacetylchitobiosyldiphosphodolichol; (alpha-D-mannosyl)7-beta-D-mannosyl-diacetylchitobiosyldiphosphodolichol; CTP(4-) [PMID 12213788, 17273964]; alpha-D-glucosyl-(alpha-D-mannosyl)8-beta-D-mannosyldiacetylchitobiosyldiphosphodolichol; dolichol [PMID 12213788, 17273964]; dolichyl D-mannosyl phosphate [PMID 8861954, 11226175, 11420690, 11425794, 15208306, 15623507 and 1 more]; dolichyl beta-D-glucosyl phosphate [PMID 9597543, 10359825, 10694380, 12137737, 12913004, 15235028 and 3 more]; dolichyl diphosphate [PMID 6243292, 12137737].
dolichyl phosphate(2-) is used to produce N-acetyl-D-glucosaminyldiphosphodolichol [PMID 9451016, 12872255, 22742743]; UDP(3-) [PMID 8280060, 10359825]; dolichol; dolichyl D-mannosyl phosphate; dolichyl beta-D-glucosyl phosphate [PMID 8280060, 10359825]; uridine 5'-monophosphate(2-) [PMID 9451016, 12872255, 22742743].
dolichyl phosphate(2-) reacts with GDP-alpha-D-mannose(2-) [PMID 10835346]; UDP-D-glucose(2-) [PMID 8280060, 10359825]; UDP-N-acetyl-alpha-D-glucosamine(2-) [PMID 9451016, 12872255, 22492991, 22742743].